# protein delta homolog 2
KEGG ortholog K24462
Symbol: DLK2, EGFL9

Functional classification
* KEGG Orthology (KO) > Brite Hierarchies > Protein families: signaling and cellular processes > Domain-containing proteins not elsewhere classified
* Domain-containing proteins not elsewhere classified > EGF-like domain-containing proteins > hEGF domain-containing proteins

Genes in model organisms
* Homo sapiens (human): DLK2
* Mus musculus (house mouse): Dlk2
* Rattus norvegicus (rat): Dlk2
* Danio rerio (zebrafish): dlk2

References
* Nueda ML et al. The novel gene EGFL9/Dlk2, highly homologous to Dlk1, functions as a modulator of adipogenesis. J Mol Biol 367:1270-80 (2007) PMID:17320102
